MNXR195436: D-glucose transport in via proton symport

Reaction: PMF (MNXM01) [side 1] + D-glucose (MNXM1364061) [side 1] = PMF (MNXM01) [side 2] + D-glucose (MNXM1364061) [side 2]
Mass and charge balanced. Transport between compartments.

The same reaction in each source database:
- BiGG GLCt2 (D-glucose transport in via proton symport): D-Glucose [cytosol] + H+ [cytosol] = D-Glucose [extracellular] + H+ [extracellular]
- BiGG GLCt2pp (D-glucose transport in via proton symport (periplasm)): D-Glucose [cytosol] + H+ [cytosol] = D-Glucose [periplasm] + H+ [periplasm]
- Rhea 69556: D-glucose(out) + H(+)(out) = D-glucose(in) + H(+)(in)
- ModelSEED rxn05573 (D-glucose transport in via proton symport; D-glucose:proton symport; D-glucosetransportinviaprotonsymport; GLCt2): D-Glucose [outside] + H+ [outside] = D-Glucose [inside] + H+ [inside]
- ModelSEED rxn08616 (D-glucose transport in via proton symport (periplasm); D-glucose transport in via proton symport; D-glucose:proton symport; D-glucosetransportinviaprotonsymport; GLCt2pp): D-Glucose [outside] + H+ [outside] = D-Glucose [inside] + H+ [inside]
- VMH GLCt2: h [extracellular] + D-glucose [extracellular] => h [cytosol] + D-glucose [cytosol]
- VMH GLCt2pp: h [periplasm] + D-glucose [periplasm] => h [cytosol] + D-glucose [cytosol]
